AMP biosynthesis via salvage pathway in Aliarcobacter butzleri (strain RM4018) (Arcobacter butzleri)

Class: Purine metabolism

Sub-pathway: AMP from adenine
Step 1 of 1: Adenine phosphoribosyltransferase, gene apt (Abu_0699), UniProt A8ESP0, EC 2.4.2.7
  AMP + diphosphate = 5-phospho-alpha-D-ribose 1-diphosphate + adenine [RHEA:16609]
  Location: Cytoplasm
  Evidence for the pathway: by sequence model
